A KEGG module

## Required orthologs, block by block
Step 1: [complex of [[complex of ubiquinol-cytochrome c reductase cytochrome b subunit (CYTB, petB, K00412) + ubiquinol-cytochrome c reductase cytochrome c1 subunit (CYC1, CYT1, K00413)] or ubiquinol-cytochrome c reductase cytochrome b/c1 subunit (fbcH, K00410)] + ubiquinol-cytochrome c reductase iron-sulfur subunit (UQCRFS1, RIP1, K00411)] or [complex of quinol---cytochrome c reductase iron-sulfur subunit, bacillus type (qcrA, K03886) + quinol---cytochrome c reductase cytochrome b subunit, bacillus type (qcrB, K03887) + quinol---cytochrome c reductase cytochrome c subunit, bacillus type (qcrC, K03888)] or [complex of quinol---cytochrome c reductase iron-sulfur subunit (qcrA, K03890) + quinol---cytochrome-c reductase cytochrome b subunit (qcrB, K03891) + quinol---cytochrome-c reductase cytochrome c subunit (qcrC, K03889)] Genes: human MT-CYB, CYC1, UQCRFS1; budding yeast COB, BI2, BI3, BI4, CYT1, RIP1; Arabidopsis AT2G07727, cob, AT3G27240, AT5G40810, AT5G13430, AT5G13440.

## Logical definition
((K00412+K00413,K00410)+K00411),K03886+K03887+K03888,K03890+K03891+K03889

## Compounds
- Hydroquinone (C15603)
- Ferricytochrome c (C00125)
- Quinone (C15602)
- Ferrocytochrome c (C00126)
- H+ (C00080)

## Organisms with the complete set
- 5837 genomes: Bacteria 5167, Animals 440, Other 102, Plants 84, Fungi 30, Protists 14
- Including Homo sapiens (human), Mus musculus (house mouse), Drosophila melanogaster (fruit fly), Caenorhabditis elegans (nematode), Saccharomyces cerevisiae (budding yeast), Arabidopsis thaliana (thale cress), Bacillus subtilis subsp. subtilis 168

This module is Cytochrome bc1 complex respiratory unit.
KEGG module M00151
Class: Pathway modules > Energy metabolism > ATP synthesis

## Pathways
- Oxidative phosphorylation (map00190)
- Metabolic pathways (map01100)

## Comment
- Complex III in the electron transport chain.
